Curated chemical-gene interactions, Comparative Toxicogenomics Database
Organism: Homo sapiens

The compound affects the activity of protein:
- TP53 (PMID 35435491)

Compound: mucochloric acid (MeSH C014117)
